MNXR195733: nonane-4,6-dione acylhydrolase

Reaction: nonane-4,6-dione + H2O = H(+) + butanoate + pentan-2-one
Mass and charge balanced.
Compounds:
- nonane-4,6-dione (MNXM1369661; chebi:16111), C9H16O2, charge 0, SMILES CCCC(=O)CC(=O)CCC
- H2O (WATER; mnx:WATER), H2O, charge 0, SMILES [H]O[H]
- H(+) (MNXM1; mnx:PROTON), H, charge 1, SMILES [H+]
- butanoate (MNXM458; chebi:17968), C4H7O2, charge -1, SMILES CCCC(=O)[O-]
- pentan-2-one (MNXM4768; chebi:16472), C5H10O, charge 0, SMILES CCCC(C)=O
EC numbers: 3.7.1.7 (beta-diketone hydrolase)

The same reaction in each source database:
- KEGG R03781 (nonane-4,6-dione acylhydrolase): Nonane-4,6-dione + H2O <=> Pentan-2-one + Butanoic acid
- MetaCyc BETA-DIKETONE-HYDROLASE-RXN: nonane-4,6-dione + H2O => butanoate + pentan-2-one + H+
- Rhea 11908: nonane-4,6-dione + H2O = pentan-2-one + butanoate + H(+)
